Pathway figure: Dauricine Mitigates Hypoxia Through Targeting ESR1, PIK3CA, and MTOR: A Network Pharmacology and Molecular Dynamics Simulation Investigation
Paper: Dauricine Mitigates Hypoxia Through Targeting ESR1, PIK3CA, and MTOR: A Network Pharmacology and Molecular Dynamics Simulation Investigation. Zengxun Ni, et al. Curr Issues Mol Biol. 2026 Jun;48(6). PMC13297437, F3
Candidate Homo sapiens genes, from OCR of the figure and alias matching: RET, F3, ADRB3, BRAF, MAPK9, TERT, FGFR3, IKBKB, TEK, KCNN2, KCNH2, KIT, PIK3CA, CALCRL, CDK4, HTR3A, SLC6A4, MAPK8, DRD2, ESR2, CTSK, MAOA, KCNN3, EZH2, DRD4, SYK, PRKCD, DPP4, AURKA, MTOR, SELP, AKT2, MAP2, ACHE, HTR2A, ADRB2, DRD3, MAPK7

Caption: Active component-target-pathway-disease network
